Data on one enzyme class from the literature (BRENDA) (part 8 of 10)
Organism in Homo sapiens: Japanese population [Ohtani 2009]

Enzyme: EC 3.4.24.23: matrilysin.
Names used in Homo sapiens: MMP-7 [Bini 1999, Cha 1997, Inouye 2000, Oneda 2000, Oneda 2001, Oneda 2003, Yu 2000, Cheng 2000, Kawasaki 2007, Gershtein 2007, Lynch 2007, Miyamoto 2007, Berton 2007, Miyata 2006, Kirimlioglu 2006, Gorodeski 2007, Ganguly 2007, McCaig 2006, Patraki 2008, Liu 2007, Sier 2008, Rome 2007, Szklarczyk 2007, Ito 2007, Ichikawa 2006]; MMP-7 [Nishihara 2008, Beeghly-Fadiel 2009, Dunn 2009, Gomes 2009, Luukkaa 2010, Park 2010, Maruta 2009, Zhao 2009, Leelawat 2009, Hartmann-Petersen 2009, Takai 2009, Yue 2009, Adachi 2009, Williams 2010, Shi 2009, Yi 2010, Anand 2009, Ban 2010, Yeh 2010, Achyut 2009, Galewska 2010, Luukkaa 2009, Hung 2009, Miyata 2009, Matsuzaki 2010]; MMP-7 [Szarvas 2010, Ryu 2009, Wilson 2009, Fang 2009, Rand 2009, Kaner 2009, Tilakaratne 2009, Zeldich 2010, Zohny 2009, Ansell 2009, Souza Freitas 2009, Koskensalo 2010, Oka 2009, Ohtani 2009, Choi 2012, Heinz 2011, Muta 2010, Miyake 2011, Muta 2011, Yamamoto 2010, Rath 2010, Samukange 2014, Keles 2014, Yamamoto 2014, Fuksiewicz 2015]; MMP-7 [Ishikawa 2017, Fu 2019, Nukuda 2015, Garalla 2018, Li 2015, Jang 2019, Prior 2015]; Matrix metalloproteinase-7 [Vargo-Gogola 2002, Agnihotri 2001, Kawasaki 2007, Miyamoto 2007, Berton 2007, Miyata 2006, Kirimlioglu 2006, Ganguly 2007, McCaig 2006, Patraki 2008, Szklarczyk 2007, Ito 2007, Nishihara 2008, Beeghly-Fadiel 2009, Dunn 2009, Luukkaa 2010, Wang 2009a, Maruta 2009, Ulmer 2010, Hartmann-Petersen 2009, Yue 2009, Thiolloy 2009, Yi 2010, Anand 2009, Yeh 2010]; Matrix metalloproteinase-7 [Achyut 2009, Hung 2009, Miyata 2009, Matsuzaki 2010, Szarvas 2010, Ryu 2009, Wilson 2009, Rand 2009, Zeldich 2010, Zohny 2009, Scherer 2009, Ansell 2009, Koskensalo 2010, Ohtani 2009, Choi 2012, Yamamoto 2010, Keles 2014, Yamamoto 2014, Grindel 2014, Fuksiewicz 2015, Ishikawa 2017, Fu 2019, Nukuda 2015, Garalla 2018, Li 2015]; Matrix metalloproteinase-7 [Jang 2019, Prior 2015]; Matrix metalloproteinase 7 [Inouye 2000, Oneda 2001, Oneda 2003, Yu 2000, Gershtein 2007, Remy 2006, Lynch 2007, Goswami 2009, Hartmann-Petersen 2009, Takai 2009, Szarvas 2010, Fang 2009, Tilakaratne 2009, Kitamura 2009, Amir 2009, Muta 2010, Miyake 2011, Muta 2011, Samukange 2014, Huang 2014, Xiao 2016]; human matrix metalloproteinase 7 [Oneda 2000]; matrilysin [Oneda 2000, Oneda 2001, Oneda 2003, Park 2010]; cyclic matrix metalloproteinase [Cheng 2000]; matrilysin 1 [Remy 2006, Patraki 2008]; MMP7 [Remy 2006, Ou 2006, Goswami 2009, Ra 2009, Kitamura 2009, Scherer 2009, Almendro 2009, Amir 2009, Grindel 2014, Huang 2014, Xiao 2016]
Names used in Homo sapiens: matrilysin-1 [Berton 2007, Beeghly-Fadiel 2009, Wang 2009a, Luukkaa 2009, Souza Freitas 2009, Heinz 2011]; matrix-metalloproteinase-7 [Gorodeski 2007]; the enzyme belongs to the zinc-dependent endopeptidases [Szklarczyk 2007]; PUMP-1 [Beeghly-Fadiel 2009]; metalloproteinase-7 [Gomes 2009]; matrix metalloprotease-7 [Williams 2010, Shi 2009, Luukkaa 2009, Souza Freitas 2009]; PUMP [Garalla 2018]

References:
[Bini 1999] Bini, A.; Wu, D.; Schnuer, J.; Kudryk, B.J. Characterization of stromelysin 1 (MMP-3), matrilysin (MMP-7), and membrane type 1 matrix metalloproteinase (MT1-MMP) derived fibrin(ogen) fragments D-dimer and D-like monomer: NH2-terminal sequences of late-stage digest fragments (1999), Biochemistry, 38, 13928-13936.
[Vargo-Gogola 2002] Vargo-Gogola, T.; Crawford, H.C.; Fingleton, B.; Matrisian, L.M. Identification of novel matrix metalloproteinase-7 (matrilysin) cleavage sites in murine and human Fas ligand (2002), Arch. Biochem. Biophys., 408, 155-161.
[Cha 1997] Cha, J.; Auld, D.S. Site-directed mutagenesis of the active site glutamate in human matrilysin: Investigation of its role in catalysis (1997), Biochemistry, 36, 16019-16024.
[Inouye 2000] Inouye, K.; Tanaka, H.; Oneda, H. States of tryptophyl residues and stability of recombinant human matrix metalloproteinase 7 (matrilysin) as examined by fluorescence (2000), J. Biochem., 128, 363-369.
[Oneda 2000] Oneda, H.; Inouye, K. Effects of dimethyl sulfoxide, temperature, and sodium chloride on the activity of human matrix metalloproteinase 7 (matrilysin) (2000), J. Biochem., 128, 785-791.
[Oneda 2001] Oneda, H.; Inouye, K. Interactions of human matrix metalloproteinase 7 (matrilysin) with the inhibitors thiorphan and R-94138 (2001), J. Biochem., 129, 429-435.
[Oneda 2003] Oneda, H.; Shiihara, M.; Inouye, K. Inhibitory effects of green tea catechins on the activity of human matrix metalloproteinase 7 (Matrilysin) (2003), J. Biochem., 133, 571-576.
[Yu 2000] Yu, W.H.; Woessner, J.F.Jr. Heparan sulfate proteoglycans as extracellular docking molecules for matrilysin (matrix metalloproteinase 7) (2000), J. Biol. Chem., 275, 4183-4191.
[Agnihotri 2001] Agnihotri, R.; Crawford, H.C.; Haro, H.; Matrisian, L.M.; Havrda, M.C.; Liaw, L. Osteopontin, a novel substrate for matrix metalloproteinase-3 (stromelysin-1) and matrix metalloproteinase-7 (matrilysin) (2001), J. Biol. Chem., 276, 28261-28267.
[Cheng 2000] Cheng, M.; De, B.; Pikul, S.; Almstead, N.G.; Natchus, M.G.; Anastasio, M.V.; McPhail, S.J.; Snider, C.E.; Taiwo, Y.O.; Chen, L.; Dunaway, C.M.; Gu, F.; Dowty, M.E.; Mieling, G.E.; Janusz, M.J.; Wang-Weigand, S. Design and synthesis of piperazine-based matrix metalloproteinase inhibitors (2000), J. Med. Chem., 43, 369-380.
[Kawasaki 2007] Kawasaki, K.; Kawakami, T.; Watabe, H.; Itoh, F.; Mizoguchi, M.; Soma, Y. Expression of matrilysin (matrix metalloproteinase-7) in primary cutaneous and metastatic melanoma (2007), Br. J. Dermatol., 156, 613-619.
[Gershtein 2007] Gershtein, E.S.; Korotkova, E.A.; Shcherbakov, A.M.; Prorokov, V.V.; Golovkov, D.A.; Kushlinskii, N.E. Matrix metalloproteinases 7 and 9 and their types 1 and 4 tissue inhibitors in tumors and plasma of patients with colorectal cancer (2007), Bull. Exp. Biol. Med., 143, 459-462.
[Remy 2006] Remy, L.; Trespeuch, C.; Bachy, S.; Scoazec, J.Y.; Rousselle, P. Matrilysin 1 influences colon carcinoma cell migration by cleavage of the laminin-5 beta3 chain (2006), Cancer Res., 66, 11228-11237.
[Lynch 2007] Lynch, C.C.; Vargo-Gogola, T.; Martin, M.D.; Fingleton, B.; Crawford, H.C.; Matrisian, L.M. Matrix metalloproteinase 7 mediates mammary epithelial cell tumorigenesis through the ErbB4 receptor (2007), Cancer Res., 67, 6760-6767.
[Miyamoto 2007] Miyamoto, S.; Nakamura, M.; Yano, K.; Ishii, G.; Hasebe, T.; Endoh, Y.; Sangai, T.; Maeda, H.; Shi-Chuang, Z.; Chiba, T.; Ochiai, A. Matrix metalloproteinase-7 triggers the matricrine action of insulin-like growth factor-II via proteinase activity on insulin-like growth factor binding protein 2 in the extracellular matrix (2007), Cancer Sci., 98, 685-691.
[Berton 2007] Berton, A.; Selvais, C.; Lemoine, P.; Henriet, P.; Courtoy, P.J.; Marbaix, E.; Emonard, H. Binding of matrilysin-1 to human epithelial cells promotes its activity (2007), Cell. Mol. Life Sci., 64, 610-620.
[Miyata 2006] Miyata, Y.; Iwata, T.; Ohba, K.; Kanda, S.; Nishikido, M.; Kanetake, H. Expression of matrix metalloproteinase-7 on cancer cells and tissue endothelial cells in renal cell carcinoma: prognostic implications and clinical significance for invasion and metastasis (2006), Clin. Cancer Res., 12, 6998-7003.
[Kirimlioglu 2006] Kirimlioglu, H.; Kirimlioglu, V.; Yilmaz, S.; Sagir, V.; Coban, S.; Turkmen, E.; Hilmioglu, F. Role of matrix metalloproteinase-7 in colorectal adenomas (2006), Digest. Dis. Sci., 51, 2068-2072.
[Gorodeski 2007] Gorodeski, G.I. Estrogen decrease in tight junctional resistance involves matrix-metalloproteinase-7-mediated remodeling of occludin (2007), Endocrinology, 148, 218-231.
[Ganguly 2007] Ganguly, B.; Banerjee, J.; Elegbede, A.I.; Klocke, D.J.; Mallik, S.; Srivastava, D.K. Intrinsic selectivity in binding of matrix metalloproteinase-7 to differently charged lipid membranes (2007), FEBS Lett., 581, 5723-5726.
[McCaig 2006] McCaig, C.; Duval, C.; Hemers, E.; Steele, I.; Pritchard, D.M.; Przemeck, S.; Dimaline, R.; Ahmed, S.; Bodger, K.; Kerrigan, D.D.; Wang, T.C.; Dockray, G.J.; Varro, A. The role of matrix metalloproteinase-7 in redefining the gastric microenvironment in response to Helicobacter pylori (2006), Gastroenterology, 130, 1754-1763.
[Patraki 2008] Patraki, E.; Cardillo, M.R. Quantitative immunohistochemical analysis of matrilysin 1 (MMP-7) in various renal cell carcinoma subtypes (2008), Int. J. Immunopathol. Pharmacol., 20, 697-705.
[Liu 2007] Liu, D.; Nakano, J.; Ishikawa, S.; Yokomise, H.; Ueno, M.; Kadota, K.; Urushihara, M.; Huang, C.L. Overexpression of matrix metalloproteinase-7 (MMP-7) correlates with tumor proliferation, and a poor prognosis in non-small cell lung cancer (2007), Lung Cancer, 58, 384-391.
[Sier 2008] Sier, C.F.; Hawinkels, L.J.; Zijlmans, H.J.; Zuidwijk, K.; de Jonge-Muller, E.S.; Ferreira, V.; Hanemaaijer, R.; Mulder-Stapel, A.A.; Kenter, G.G.; Verspaget, H.W.; Gorter, A. Endothelium specific matrilysin (MMP-7) expression in human cancers (2008), Matrix Biol., 27, 267-271.
[Rome 2007] Rome, C.; Arsaut, J.; Taris, C.; Couillaud, F.; Loiseau, H. MMP-7 (matrilysin) expression in human brain tumors (2007), Mol. Carcinog., 46, 446-452.
[Szklarczyk 2007] Szklarczyk, A.; Conant, K.; Owens, D.F.; Ravin, R.; McKay, R.D.; Gerfen, C. Matrix metalloproteinase-7 modulates synaptic vesicle recycling and induces atrophy of neuronal synapses (2007), Neuroscience, 149, 87-98.
[Ito 2007] Ito, T.K.; Ishii, G.; Chiba, H.; Ochiai, A. The VEGF angiogenic switch of fibroblasts is regulated by MMP-7 from cancer cells (2007), Oncogene, 26, 7194-7203.
[Ichikawa 2006] Ichikawa, Y.; Ishikawa, T.; Momiyama, N.; Kamiyama, M.; Sakurada, H.; Matsuyama, R.; Hasegawa, S.; Chishima, T.; Hamaguchi, Y.; Fujii, S.; Saito, S.; Kubota, K.; Hasegawa, S.; Ike, H.; Oki, S.; Shimada, H. Matrilysin (MMP-7) degrades VE-cadherin and accelerates accumulation of beta-catenin in the nucleus of human umbilical vein endothelial cells (2006), Oncol. Rep., 15, 311-315.
[Ou 2006] Ou, L.; Ma, J.; Zheng, X.; Chen, X.; Li, G.; Wu, H. The expression and refolding of isotopically labeled recombinant matrilysin for NMR studies (2006), Protein Expr. Purif., 47, 367-373.
[Nishihara 2008] Nishihara, S.; Someya, A.; Yonemoto, H.; Ota, A.; Itoh, S.; Nagaoka, I.; Takeda, S. Evaluation of the expression and enzyme activity of matrix metalloproteinase-7 in fetal membranes during premature rupture of membranes at term in humans (2008), Reprod. Sci., 15, 156-165.
[Beeghly-Fadiel 2009] Beeghly-Fadiel, A.; Shu, X.O.; Long, J.; Li, C.; Cai, Q.; Cai, H.; Gao, Y.T.; Zheng, W. Genetic polymorphisms in the MMP-7 gene and breast cancer survival (2009), Int. J. Cancer, 124, 208-214.
[Goswami 2009] Goswami, S.; Angkasekwinai, P.; Shan, M.; Greenlee, K.J.; Barranco, W.T.; Polikepahad, S.; Seryshev, A.; Song, L.Z.; Redding, D.; Singh, B.; Sur, S.; Woodruff, P.; Dong, C.; Corry, D.B.; Kheradmand, F. Divergent functions for airway epithelial matrix metalloproteinase 7 and retinoic acid in experimental asthma (2009), Nat. Immunol., 10, 496-503.
[Dunn 2009] Dunn, K.M.; Lee, P.K.; Wilson, C.M.; Iida, J.; Wasiluk, K.R.; Hugger, M.; McCarthy, J.B. Inhibition of hyaluronan synthases decreases matrix metalloproteinase-7 (MMP-7) expression and activity (2009), Surgery, 145, 322-329.
[Gomes 2009] Gomes, E.G.; Juca, M.J.; de Menezes, H.L.; Nunes, B.L.; Costa, H.; Lima, F.d.e..O.; Matos, D. Correlation between the immunohistochemical expressions of MMP-1, MMP-7 and VEGF and prognostic factors in colorectal adenocarcinoma (2009), Acta Cir. Bras., 24, 303-310.
[Luukkaa 2010] Luukkaa, H.; Klemi, P.; Hirsimaeki, P.; Vahlberg, T.; Kivisaari, A.; Kaehaeri, V.M.; Grenman, R. Matrix metalloproteinase (MMP)-7 in salivary gland cancer (2010), Acta Oncol., 49, 85-90.
[Wang 2009a] Wang, X.Y.; Demelash, A.; Kim, H.; Jensen-Taubman, S.; Dakir, e.l..H.; Ozbun, L.; Birrer, M.J.; Linnoila, R.I. Matrilysin-1 mediates bronchiolization of alveoli, a potential premalignant change in lung cancer (2009), Am. J. Pathol., 175, 592-604.
[Park 2010] Park, H.I.; Lee, S.; Ullah, A.; Cao, Q.; Sang, Q.X. Effects of detergents on catalytic activity of human endometase/matrilysin 2, a putative cancer biomarker (2010), Anal. Biochem., 396, 262-268.
[Maruta 2009] Maruta, S.; Sakai, H.; Kanda, S.; Hayashi, T.; Kanetake, H.; Miyata, Y. E1AF expression is associated with extra-prostatic growth and matrix metalloproteinase-7 expression in prostate cancer (2009), APMIS, 117, 791-796.
[Ulmer 2010] Ulmer, T.A.; Keeler, V.; Andre, S.; Gabius, H.J.; Loh, L.; Laferte, S. The tumor-associated antigen 90K/Mac-2-binding protein secreted by human colon carcinoma cells enhances extracellular levels of promatrilysin and is a novel substrate of matrix metalloproteinases-2, -7 (matrilysin) and -9: Implications of proteolytic clea (2010), Biochim. Biophys. Acta, 1800, 336-343.
[Zhao 2009] Zhao, C.; Bu, X.; Zhang, N.; Wang, W. Downregulation of SFRP5 expression and its inverse correlation with those of MMP-7 and MT1-MMP in gastric cancer (2009), BMC Cancer, 9, 224.
[Leelawat 2009] Leelawat, K.; Sakchinabut, S.; Narong, S.; Wannaprasert, J. Detection of serum MMP-7 and MMP-9 in cholangiocarcinoma patients: evaluation of diagnostic accuracy (2009), BMC Gastroenterol., 9, 30-38.
[Hartmann-Petersen 2009] Hartmann-Petersen, S.; Tammi, R.H.; Tammi, M.I.; Kosma, V.M. Depletion of cell surface CD44 in nonmelanoma skin tumours is associated with increased expression of matrix metalloproteinase 7 (2009), Br. J. Dermatol., 160, 1251-1257.
[Takai 2009] Takai, T.; Kanaoka, S.; Yoshida, K.; Hamaya, Y.; Ikuma, M.; Miura, N.; Sugimura, H.; Kajimura, M.; Hishida, A. Fecal cyclooxygenase 2 plus matrix metalloproteinase 7 mRNA assays as a marker for colorectal cancer screening (2009), Cancer Epidemiol. Biomarkers Prev., 18, 1888-1893.
[Yue 2009] Yue, W.; Sun, Q.; Landreneau, R.; Wu, C.; Siegfried, J.M.; Yu, J.; Zhang, L. Fibulin-5 suppresses lung cancer invasion by inhibiting matrix metalloproteinase-7 expression (2009), Cancer Res., 69, 6339-6346.
[Thiolloy 2009] Thiolloy, S.; Halpern, J.; Holt, G.E.; Schwartz, H.S.; Mundy, G.R.; Matrisian, L.M.; Lynch, C.C. Osteoclast-derived matrix metalloproteinase-7, but not matrix metalloproteinase-9, contributes to tumor-induced osteolysis (2009), Cancer Res., 69, 6747-6755.
[Adachi 2009] Adachi, Y.; Li, R.; Yamamoto, H.; Min, Y.; Piao, W.; Wang, Y.; Imsumran, A.; Li, H.; Arimura, Y.; Lee, C.T.; Imai, K.; Carbone, D.P.; Shinomura, Y. Insulin-like growth factor-I receptor blockade reduces the invasiveness of gastrointestinal cancers via blocking production of matrilysin (2009), Carcinogenesis, 30, 1305-1313.
[Williams 2010] Williams, H.; Johnson, J.L.; Jackson, C.L.; White, S.J.; George, S.J. MMP-7 mediates cleavage of N-cadherin and promotes smooth muscle cell apoptosis (2010), Cardiovasc. Res., 87, 137-146.
[Shi 2009] Shi, M.D.; Lin, H.H.; Chiang, T.A.; Tsai, L.Y.; Tsai, S.M.; Lee, Y.C.; Chen, J.H. Andrographolide could inhibit human colorectal carcinoma Lovo cells migration and invasion via down-regulation of MMP-7 expression (2009), Chem. Biol. Interact., 180, 344-352.
[Yi 2010] Yi, Y.C.; Chou, P.T.; Chen, L.Y.; Kuo, W.H.; Ho, E.S.; Han, C.P.; Yang, S.F. Matrix metalloproteinase-7 (MMP-7) polymorphism is a risk factor for endometrial cancer susceptibility (2010), Clin. Chem. Lab. Med., 48, 337-344.
[Anand 2009] Anand, S.P.; Selvaraj, P. Effect of 1, 25 dihydroxyvitamin D(3) on matrix metalloproteinases MMP-7, MMP-9 and the inhibitor TIMP-1 in pulmonary tuberculosis (2009), Clin. Immunol., 133, 126-131.
[Ban 2010] Ban, C.R.; Twigg, S.M.; Franjic, B.; Brooks, B.A.; Celermajer, D.; Yue, D.K.; McLennan, S.V. Serum MMP-7 is increased in diabetic renal disease and diabetic diastolic dysfunction (2010), Diabetes Res. Clin. Pract., 87, 335-341.
[Yeh 2010] Yeh, Y.C.; Sheu, B.S.; Cheng, H.C.; Wang, Y.L.; Yang, H.B.; Wu, J.J. Elevated serum matrix metalloproteinase-3 and -7 in H. pylori-related gastric cancer can be biomarkers correlating with a poor survival (2010), Digest. Dis. Sci., 55, 1649-1657.
[Achyut 2009] Achyut, B.R.; Ghoshal, U.C.; Moorchung, N.; Mittal, B. Transforming growth factor-B1 and matrix metalloproteinase-7 promoter variants induce risk for Helicobacter pylori-associated gastric precancerous lesions (2009), DNA Cell Biol., 28, 295-301.
[Galewska 2010] Galewska, Z.; Romanowicz, L.; Jaworski, S.; Ba?kowski, E. Matrix metalloproteinases, MMP-7 and MMP-26, in plasma and serum of control and preeclamptic umbilical cord blood (2010), Eur. J. Obstet. Gynecol. Reprod. Biol., 150, 152-156.
[Luukkaa 2009] Luukkaa, H.; Klemi, P.; Leivo, I.; Maekitie, A.A.; Irish, J.; Gilbert, R.; Perez-Ordonez, B.; Hirsimaeki, P.; Vahlberg, T.; Kivisaari, A.; Kaehaeri, V.M.; Grenman, R. Expression of matrix metalloproteinase-1, -7, -9, -13, Ki-67, and HER-2 in epithelial-myoepithelial salivary gland cancer (2009), Head Neck, 32, 1019-1027.
[Hung 2009] Hung, T.M.; Chang, S.C.; Yu, W.H.; Wang, Y.W.; Huang, C.; Lu, S.C.; Lee, P.H.; Chang, M.F. A novel nonsynonymous variant of matrix metalloproteinase-7 confers risk of liver cirrhosis (2009), Hepatology, 50, 1184-1193.
[Miyata 2009] Miyata, Y.; Sagara, Y.; Kanda, S.; Hayashi, T.; Kanetake, H. Phosphorylated hepatocyte growth factor receptor/c-Met is associated with tumor growth and prognosis in patients with bladder cancer: correlation with matrix metalloproteinase-2 and -7 and E-cadherin (2009), Hum. Pathol., 40, 496-504.
[Matsuzaki 2010] Matsuzaki, S.; Maleysson, E.; Darcha, C. Analysis of matrix metalloproteinase-7 expression in eutopic and ectopic endometrium samples from patients with different forms of endometriosis (2010), Hum. Reprod., 25, 742-750.
[Szarvas 2010] Szarvas, T.; Becker, M.; Vom Dorp, F.; Meschede, J.; Scherag, A.; Bankfalvi, A.; Reis, H.; Schmid, K.W.; Romics, I.; Ruebben, H.; Erguen, S. Elevated serum matrix metalloproteinase 7 levels predict poor prognosis after radical prostatectomy (2010), Int. J. Cancer, 128, 1486-1492.
[Ra 2009] Ra, H.J.; Harju-Baker, S.; Zhang, F.; Linhardt, R.J.; Wilson, C.L.; Parks, W.C. Control of promatrilysin (MMP7) activation and substrate-specific activity by sulfated glycosaminoglycans (2009), J. Biol. Chem., 284, 27924-27932.
[Ryu 2009] Ryu, H.Y.; Lee, J.; Yang, S.; Park, H.; Choi, S.; Jung, K.C.; Lee, S.T.; Seong, J.K.; Han, I.O.; Oh, E.S. Syndecan-2 functions as a docking receptor for pro-matrix metalloproteinase-7 in human colon cancer cells (2009), J. Biol. Chem., 284, 35692-35701.
[Wilson 2009] Wilson, C.L.; Schmidt, A.P.; Pirilae, E.; Valore, E.V.; Ferri, N.; Sorsa, T.; Ganz, T.; Parks, W.C. Differential processing of alpha- and beta-defensin precursors by matrix metalloproteinase-7 (MMP-7) (2009), J. Biol. Chem., 284, 8301-8311.
[Fang 2009] Fang, Y.J.; Pan, Z.Z.; Li, L.R.; Lu, Z.H.; Zhang, L.Y.; Wan, D.S. MMP7 expression regulated by endocrine therapy in ERbeta-positive colon cancer cells (2009), J. Exp. Clin. Cancer Res., 28, 132.
[Rand 2009] Rand, L.; Green, J.A.; Saraiva, L.; Friedland, J.S.; Elkington, P.T. Matrix metalloproteinase-1 is regulated in tuberculosis by a p38 MAPK-dependent, p-aminosalicylic acid-sensitive signaling cascade (2009), J. Immunol., 182, 5865-5872.
[Kaner 2009] Kaner, R.J.; Santiago, F.; Crystal, R.G. Up-regulation of alveolar macrophage matrix metalloproteinases in HIV1(+) smokers with early emphysema (2009), J. Leukoc. Biol., 86, 913-922.
[Tilakaratne 2009] Tilakaratne, W.M.; Kobayashi, T.; Ida-Yonemochi, H.; Swelam, W.; Yamazaki, M.; Mikami, T.; Alvarado, C.G.; Shahidul, A.M.; Maruyama, S.; Cheng, J.; Saku, T. Matrix metalloproteinase 7 and perlecan in oral epithelial dysplasia and carcinoma in situ: an aid for histopathologic recognition of their cell proliferation centers (2009), J. Oral Pathol. Med., 38, 348-355.
[Zeldich 2010] Zeldich, E.; Koren, R.; Dard, M.; Weinberg, E.; Weinreb, M.; Nemcovsky, C.E. Enamel matrix derivative induces the expression of tissue inhibitor of matrix metalloproteinase-3 in human gingival fibroblasts via extracellular signal-regulated kinase (2010), J. Periodontal Res., 45, 200-206.
[Kitamura 2009] Kitamura, T.; Biyajima, K.; Aoki, M.; Oshima, M.; Taketo, M. Matrix metalloproteinase 7 is required for tumor formation, but dispensable for invasion and fibrosis in SMAD4-deficient intestinal adenocarcinomas (2009), Lab. Invest., 89, 98-105.
[Zohny 2009] Zohny, S.F.; Fayed, S.T. Clinical utility of circulating matrix metalloproteinase-7 (MMP-7), CC chemokine ligand 18 (CCL18) and CC chemokine ligand 11 (CCL11) as markers for diagnosis of epithelial ovarian cancer (2009), Med. Oncol., 27, 1246-1253.
[Scherer 2009] Scherer, R.L.; VanSaun, M.N.; McIntyre, J.O.; Matrisian, L.M. Optical imaging of matrix metalloproteinase-7 activity in vivo using a proteolytic nanobeacon (2009), Mol. Imaging, 7, 118-131.
[Ansell 2009] Ansell, A.; Jerhammar, F.; Ceder, R.; Grafstroem, R.; Grenman, R.; Roberg, K. Matrix metalloproteinase-7 and -13 expression associate to cisplatin resistance in head and neck cancer cell lines (2009), Oral Oncol., 45, 866-871.
[Souza Freitas 2009] Souza Freitas, V.; Ferreira de Araujo, C.R.; Alves, P.M.; de Souza, L.B.; Galvao, H.C.; de Almeida Freitas, R. Immunohistochemical expression of matrilysins (MMP-7 and MMP-26) in ameloblastomas and adenomatoid odontogenic tumors (2009), Oral Surg. Oral Med. Oral Pathol. Oral Radiol. Endod., 108, 417-424.
[Almendro 2009] Almendro, V.; Ametller, E.; Garcia-Recio, S.; Collazo, O.; Casas, I.; Auge, J.M.; Maurel, J.; Gascon, P. The role of MMP7 and its cross-talk with the FAS/FASL system during the acquisition of chemoresistance to oxaliplatin (2009), PLoS ONE, 4, e4728.
[Amir 2009] Amir, M.; Romano, S.; Goldman, S.; Shalev, E. Plexin-B1, glycodelin and MMP7 expression in the human fallopian tube and in the endometrium (2009), Reprod. Biol. Endocrinol., 7, 152.
[Koskensalo 2010] Koskensalo, S.; Mrena, J.; Wiksten, J.P.; Nordling, S.; Kokkola, A.; Hagstroem, J.; Haglund, C. MMP-7 overexpression is an independent prognostic marker in gastric cancer (2010), Tumour Biol., 31, 149-155.
[Oka 2009] Oka, T.; Yamamoto, H.; Sasaki, S.; Ii, M.; Hizaki, K.; Taniguchi, H.; Adachi, Y.; Imai, K.; Shinomura, Y. Overexpression of beta3/gamma2 chains of laminin-5 and MMP7 in biliary cancer (2009), World J. Gastroenterol., 15, 3865-3873.
[Ohtani 2009] Ohtani, H.; Maeda, N.; Murawaki, Y. Functional polymorphisms in the promoter regions of matrix metalloproteinase-2,-3,-7,-9 and TNF-alpha Genes, and the risk of colorectal neoplasm in Japanese (2009), Yonago Acta Med., 52, 47-56.
[Choi 2012] Choi, S.; Kim, J.Y.; Park, J.H.; Lee, S.T.; Han, I.O.; Oh, E.S. The matrix metalloproteinase-7 regulates the extracellular shedding of syndecan-2 from colon cancer cells (2012), Biochem. Biophys. Res. Commun., 417, 1260-1264.
[Heinz 2011] Heinz, A.; Taddese, S.; Sippl, W.; Neubert, R.H.; Schmelzer, C.E. Insights into the degradation of human elastin by matrilysin-1 (2011), Biochimie, 93, 187-194.
[Muta 2010] Muta, Y.; Yasui, N.; Matsumiya, Y.; Kubo, M.; Inouye, K. Expression in Escherichia coli, refolding, and purification of the recombinant mature form of human matrix metalloproteinase 7 (MMP-7) (2010), Biosci. Biotechnol. Biochem., 74, 2515-2517.
[Miyake 2011] Miyake, T.; Yasukawa, K.; Inouye, K. Analysis of the mechanism of inhibition of human matrix metalloproteinase 7 (MMP-7) activity by green tea catechins (2011), Biosci. Biotechnol. Biochem., 75, 1564-1569.
[Muta 2011] Muta, Y.; Inouye, K. Tyr219 of human matrix metalloproteinase 7 is not critical for catalytic activity, but is involved in the broad pH-dependence of the activity (2011), J. Biochem., 150, 183-188.
[Yamamoto 2010] Yamamoto, K.; Miyazaki, K.; Higashi, S. Cholesterol sulfate alters substrate preference of matrix metalloproteinase-7 and promotes degradations of pericellular laminin-332 and fibronectin (2010), J. Biol. Chem., 285, 28862-28873.
[Rath 2010] Rath, T.; Roderfeld, M.; Halwe, J.M.; Tschuschner, A.; Roeb, E.; Graf, J. Cellular sources of MMP-7, MMP-13 and MMP-28 in ulcerative colitis (2010), Scand. J. Gastroenterol., 45, 1186-1196.
[Samukange 2014] Samukange, V.; Yasukawa, K.; Inouye, K. Effects of heparin and cholesterol sulfate on the activity and stability of human matrix metalloproteinase 7 (2014), Biosci. Biotechnol. Biochem., 78, 41-48.
[Keles 2014] Keles, D.; Arslan, B.; Terzi, C.; Tekmen, I.; Dursun, E.; Altungoz, O.; Oktay, G. Expression and activity levels of matrix metalloproteinase-7 and in situ localization of caseinolytic activity in colorectal cancer (2014), Clin. Biochem., 47, 1265-1271.
[Yamamoto 2014] Yamamoto, K.; Miyazaki, K.; Higashi, S. Pericellular proteolysis by matrix metalloproteinase-7 is differentially modulated by cholesterol sulfate, sulfatide, and cardiolipin (2014), FEBS J., 281, 3346-3356.
[Grindel 2014] Grindel, B.; Martinez, J.; Pennington, C.; Muldoon, M.; Stave, J.; Chung, L.; Farach-Carson, M. Matrilysin/matrix metalloproteinase-7(MMP7) cleavage of perlecan/HSPG2 creates a molecular switch to alter prostate cancer cell behavior (2014), Matrix Biol., 36, 64-76.
[Huang 2014] Huang, Y.; Yu, H.; Lei, H.; Xie, C.; Zhong, Y. Matrix metalloproteinase 7 is a useful marker for 5-fluorouracil-based adjuvant chemotherapy in stage II and stage III colorectal cancer patients (2014), Med. Oncol., 31, 824.
[Fuksiewicz 2015] Fuksiewicz, M.; Kotowicz, B.; Rutkowski, A.; Kowalska, M. The matrix metalloproteinase-7 and pro-enzyme of metalloproteinase-1 as a potential marker for patients with rectal cancer without distant metastasis (2015), Tumor Biol., 36, 3629-3635.
[Xiao 2016] Xiao, Z.; Chen, C.; Meng, T.; Zhang, W.; Zhou, Q. Resveratrol attenuates renal injury and fibrosis by inhibiting transforming growth factor-beta pathway on matrix metalloproteinase 7 (2016), Exp. Biol. Med. (Maywood), 241, 140-146 .
[Ishikawa 2017] Ishikawa, T.; Kimura, Y.; Hirano, H.; Higashi, S. Matrix metalloproteinase-7 induces homotypic tumor cell aggregation via proteolytic cleavage of the membrane-bound Kunitz-type inhibitor HAI-1 (2017), J. Biol. Chem., 292, 20769-20784 .
[Fu 2019] Fu, H.; Zhou, D.; Zhu, H.; Liao, J.; Lin, L.; Hong, X.; Hou, F.F.; Liu, Y. Matrix metalloproteinase-7 protects against acute kidney injury by priming renal tubules for survival and regeneration (2019), Kidney Int., 95, 1167-1180 .
[Nukuda 2015] Nukuda, A.; Sasaki, C.; Ishihara, S.; Mizutani, T.; Nakamura, K.; Ayabe, T.; Kawabata, K.; Haga, H. Stiff substrates increase YAP-signaling-mediated matrix metalloproteinase-7 expression (2015), Oncogenesis, 4, e165 .
[Garalla 2018] Garalla, H.M.; Lertkowit, N.; Tiszlavicz, L.; Reisz, Z.; Holmberg, C.; Beynon, R.; Simpson, D.; Varga, A.; Kumar, J.D.; Dodd, S.; Pritchard, D.M.; Moore, A.R.; Rosztoczy, A.I.; Wittman, T.; Simpson, A.; Dockray, G.J.; Varro, A. Matrix metalloproteinase (MMP)-7 in Barrett's esophagus and esophageal adenocarcinoma expression, metabolism, and functional significance (2018), Physiol. Rep., 6, e13683 .
[Li 2015] Li, M.; Zhang, Y.; Tian, H.; Zheng, M.; Yang, M.; Fang, H.; Xie, Y.; Jin, J. Nitro-based selective inhibitors against matrix metalloproteinase-7 over matrix metalloproteinase-1 (2015), RSC Adv., 5, 104725-104732 .
[Jang 2019] Jang, B.; Yun, J.H.; Choi, S.; Park, J.; Shin, D.H.; Lee, S.T.; Lee, W.; Oh, E.S. Tyrosine 51 residue of the syndecan-2 extracellular domain is involved in the interaction with and activation of pro-matrix metalloproteinase-7 (2019), Sci. Rep., 9, 10625 .
[Prior 2015] Prior, S.H.; Fulcher, Y.G.; Koppisetti, R.K.; Jurkevich, A.; Van Doren, S.R. Charge-triggered membrane insertion of matrix metalloproteinase-7, supporter of innate immunity and tumors (2015), Structure, 23, 2099-2110 .